KEGG pathway: Indole diterpene alkaloid biosynthesis

37 reactions in ModelSEED biochemistry, ordered through shared intermediates.

1. rxn40172 | unnamed reaction | Geranylgeranyl diphosphate + Indoleglycerol phosphate => PPi + Glyceraldehyde3-phosphate + 3-Geranylgeranylindole
2. rxn40173 | 3-geranylgeranylindole,NADPH:oxygen oxidoreductase (10,11-epoxidizing) | NADPH + O2 + H+ + 3-Geranylgeranylindole => H2O + NADP + 10,11-Epoxy-3-geranylgeranylindole
3. rxn40175 | unnamed reaction | 10,11-Epoxy-3-geranylgeranylindole => Emindole SB
4. rxn40174 | emindole-SB,NADPH:oxygen oxidoreductase (14,15-epoxidizing) | NADPH + O2 + H+ + Emindole SB => H2O + NADP + 14,15-Epoxyemindole SB
5. rxn40176 | unnamed reaction | 14,15-Epoxyemindole SB <=> Paspaline
6. rxn40190 | paspaline,NADPH:oxygen oxidoreductase | 2 NADPH + 2 O2 + 2 H+ + Paspaline => 3 H2O + 2 NADP + Paspaline B
7. rxn40177 | paspaline-B,NADPH:oxygen oxidoreductase | NADPH + O2 + Paspaline B => H2O + NADP + Formate + 12-Demethyl-11,12-dehydropaspaline
8. rxn40178 | unnamed reaction | NADPH + O2 + H+ + 12-Demethyl-11,12-dehydropaspaline => H2O + NADP + beta-PC-M6
9. rxn40179 | unnamed reaction | NADPH + O2 + H+ + beta-PC-M6 => 2 H2O + NADP + 13-Desoxypaxilline
10. rxn40180 | 13-desoxypaxilline,NADPH:oxygen oxidoreductase | NADPH + O2 + H+ + 13-Desoxypaxilline => H2O + NADP + Paxilline
11. rxn40181 | unnamed reaction | 2 DMAPP + Paxilline => 2 PPi + 21,22-Diprenylpaxilline
12. rxn40327 | unnamed reaction | Janthitrem C => beta-Paxitriol
13. rxn40217 | unnamed reaction | beta-Paxitriol <=> 2 H+ + Paxilline
14. rxn40182 | unnamed reaction | NADPH + O2 + H+ + 13-Desoxypaxilline => 2 H2O + NADP + Paspalicine
15. rxn40183 | unnamed reaction | NADPH + O2 + H+ + Paspalicine => H2O + NADP + Paspalinine
16. rxn40184 | dimethylallyl-diphosphate:paspalinine dimethylallyltransferase | DMAPP + Paspalinine <=> PPi + Aflatrem | EC 2.5.1.-
17. rxn40185 | 13-desoxyterpendole I,NADPH:oxygen oxidoreductase | NADPH + O2 + H+ + 13-Desoxyterpendole I => H2O + NADP + Terpendole I
18. rxn40188 | unnamed reaction | 2 DMAPP + Terpendole I => 2 PPi + 20,21-Diprenylterpendole I
19. rxn40186 | unnamed reaction | 3 NADPH + 3 O2 + 3 H+ + 20,21-Diprenylterpendole I => 4 H2O + 3 NADP + Lolitriol
20. rxn40189 | dimethylallyl-diphosphate:lolitriol dimethylallyl-O-transferase | DMAPP + Lolitriol <=> PPi + Lolitrem E
21. rxn40187 | unnamed reaction | NADPH + O2 + H+ + Lolitrem E => 2 H2O + NADP + Lolitrem B
22. rxn40191 | unnamed reaction | Paspaline B => Terpendole G
23. rxn40192 | paspaline,NADPH:oxygen oxidoreductase | NADPH + O2 + H+ + Paspaline => H2O + NADP + Terpendole E
24. rxn40193 | unnamed reaction | 4 NADPH + 4 O2 + 3 H+ + Terpendole E => 5 H2O + 4 NADP + Formate + 13-Desoxyterpendole I
25. rxn40194 | unnamed reaction | 3 NADPH + 3 O2 + 3 H+ + 12-Demethyl-11,12-dehydropaspaline => 3 H2O + 3 NADP + Terpendole I
26. rxn40195 | dimethylallyl-diphosphate:terpendole-I dimethylallyl-O-transferase | DMAPP + Terpendole I <=> PPi + Terpendole J
27. rxn40196 | unnamed reaction | NADPH + O2 + H+ + Terpendole J => 2 H2O + NADP + Terpendole C
28. rxn40197 | unnamed reaction | Terpendole C <=> 2 H+ + Terpendole K
29. rxn40198 | unnamed reaction | 2 DMAPP + Terpendole C => 2 PPi + 20,21-Diprenylterpendole C
30. rxn40435 | unnamed reaction | 3 NADPH + 3 O2 + 3 H+ + 20,21-Diprenylterpendole C => 4 H2O + 3 NADP + Lolitrem B
31. rxn40199 | unnamed reaction | 2 DMAPP + Terpendole J => 2 PPi + 20,21-Diprenylterpendole J
32. rxn40433 | unnamed reaction | 3 NADPH + 3 O2 + 3 H+ + 20,21-Diprenylterpendole J => 4 H2O + 3 NADP + Lolitrem E
33. rxn40212 | unnamed reaction | Terpendole E => Terpendole G
34. rxn40213 | unnamed reaction | Terpendole B => Terpendole G
35. rxn40326 | unnamed reaction | beta-Paxitriol <=> Penitrem D
36. rxn40328 | unnamed reaction | 12-Demethyl-11,12-dehydropaspaline <=> Terpendole B
37. rxn40329 | unnamed reaction | Terpendole B => 13-Desoxyterpendole I